MNXR157222: Exchange of ValTrpVal

Reaction: Valyl-Tryptophanyl-Valine (MNXM744981) [side 1] = Valyl-Tryptophanyl-Valine (MNXM744981) [side 2]
Mass and charge balanced. Transport between compartments.
Compounds:
- Valyl-Tryptophanyl-Valine (MNXM744981; biggM:valtrpval), C21H30N4O4, charge 0, SMILES CC(C)[C@@H](N)C(=O)N[C@@H](CC1=CNC2=C1C=CC=C2)C(=O)N[C@@H](C(=O)O)C(C)C

The same reaction in each source database:
- BiGG EX_valtrpval_e (Exchange of ValTrpVal): Valyl-Tryptophanyl-Valine [model boundary] = Valyl-Tryptophanyl-Valine [extracellular]
